MNXR193730: reaction in the MetaNetX namespace

Reaction: (24E)-4alpha-hydroxymethyl-stigmasta-7,24(241)-dien-3beta-ol + 2 a reduced b-type cytochrome + O2 = (24E)-4alpha-formyl-stigmasta-7,24(241)-dien-3beta-ol + 2 an oxidized b-type cytochrome + 2 H2O
Not balanced or not checked.

The same reaction in each source database:
- MetaCyc RXN-22201: (24E)-4alpha-hydroxymethyl-stigmasta-7,24(241)-dien-3beta-ol + 2 a ferrocytochrome b5 + dioxygen + 2 H+ => (24E)-4alpha-formyl-stigmasta-7,24(241)-dien-3beta-ol + 2 a ferricytochrome b5 + 2 H2O
